Coenzyme A biosynthesis in Shewanella baltica (strain OS223)

Class: Cofactor biosynthesis

Sub-pathway: CoA from (R)-pantothenate
Step 1 of 5: Pantothenate kinase, gene coaA (Sbal223_4071), UniProt B8EBM0, EC 2.7.1.33
  (R)-pantothenate + ATP = (R)-4'-phosphopantothenate + ADP + H(+) [RHEA:16373]
  Location: Cytoplasm
  Evidence for the pathway: by sequence model
Step 4 of 5: Phosphopantetheine adenylyltransferase, gene coaD (Sbal223_4276), UniProt B8EDR6, EC 2.7.7.3
  (R)-4'-phosphopantetheine + ATP + H(+) = 3'-dephospho-CoA + diphosphate [RHEA:19801]
  Cofactors: Mg(2+)
  Location: Cytoplasm
  Function: Reversibly transfers an adenylyl group from ATP to 4'-phosphopantetheine, yielding dephospho-CoA (dPCoA) and pyrophosphate.
  Evidence for the pathway: by sequence model
